Ubiquitination of key signaling in anergic T cells
E3 ubiquitin ligases and their control of T cell autoreactivity. Jody L Bonnevier, et al. Arthritis Res Ther. 2005;7(6):233-242. PMC1297590, Figure 2

Ubiquitination of key signaling in anergic T cells. (a) Il2 gene transactivation in normal T cells. TCR and CD28 signaling cascades synergistically activate phospholipase C (PLC)γ, PKCθ, Vav, and p85, which are responsible for the induction of transcription factors such as nuclear factor of activated T cells (NF-AT), activating protein 1 (AP-1: Fos and Jun), and nuclear factor κB (NFκB) leading to Il2 gene transcription. (b) Sequestration or degradation of signaling intermediates in activated anergic T cells. Upon stimulation of anergic T cells, increased Cbl-b, Itch, and Nedd4 E3 ligase activities antagonize the normal function of the TCR, Vav, and p85, perhaps sequestering them within an endocytic pathway. Additionally, PLCγ and PKCθ appear to be ubiquitinated and degraded within an endosomal/lysosomal compartment during activation.Ub, ubiquitin.

Automatic matches of the figure's words to Homo sapiens gene names (unchecked): CD86, CD28, ITCH, PC, FOS, JUN, NEDD4
